ADP-L-glycero-beta-D-manno-heptose biosynthesis in Escherichia coli O8 (strain IAI1)

Class: Nucleotide-sugar biosynthesis

Sub-pathway: ADP-L-glycero-beta-D-manno-heptose from D-glycero-beta-D-manno-heptose 7-phosphate
Step 1 of 4: Bifunctional protein HldE, gene hldE (ECIAI1_3199), UniProt B7LZK1, EC 2.7.1.167, 2.7.7.70
  D-glycero-beta-D-manno-heptose 7-phosphate + ATP = D-glycero-beta-D-manno-heptose 1,7-bisphosphate + ADP + H(+) [RHEA:27473]
  D-glycero-beta-D-manno-heptose 1-phosphate + ATP + H(+) = ADP-D-glycero-beta-D-manno-heptose + diphosphate [RHEA:27465]
  Evidence for the pathway: by sequence model
Step 3 of 4: Bifunctional protein HldE, gene hldE (ECIAI1_3199), UniProt B7LZK1, EC 2.7.1.167, 2.7.7.70
  D-glycero-beta-D-manno-heptose 7-phosphate + ATP = D-glycero-beta-D-manno-heptose 1,7-bisphosphate + ADP + H(+) [RHEA:27473]
  D-glycero-beta-D-manno-heptose 1-phosphate + ATP + H(+) = ADP-D-glycero-beta-D-manno-heptose + diphosphate [RHEA:27465]
  Evidence for the pathway: by sequence model
Step 4 of 4: ADP-L-glycero-D-manno-heptose-6-epimerase, gene hldD (ECIAI1_3791), UniProt B7M4A5, EC 5.1.3.20
  ADP-D-glycero-beta-D-manno-heptose = ADP-L-glycero-beta-D-manno-heptose [RHEA:17577]
  Cofactors: NADP(+)
  Function: Catalyzes the interconversion between ADP-D-glycero-beta-D-manno-heptose and ADP-L-glycero-beta-D-manno-heptose via an epimerization at carbon 6 of the heptose.
  Evidence for the pathway: by sequence model
